Candidate Homo sapiens genes, from OCR of the figure and alias matching: TST, TSTD1, KLK3, SH2B2, ATP8A2, ABCB6, WDTC1, MAEA, F11, PTCRA

Caption: A muti-omics based central metabolism model of P. methaneseepsis ZRK33. In this model, three central metabolic pathways (associated with carbon metabolism, sulfur metabolism, and nitrogen metabolism) including EMP glycolysis, oxidative pentose phosphate pathway, TCA cycle, urea cycle, assimilatory sulfate reduction, and some electron transport systems are shown highlighted with different colors. All the above items are closely related to energy production in P. methaneseepsis ZRK33. TCA, tricarboxylic acid cycle; Urea, urea cycle; ATP, 5′-Adenylate triphosphate; ADP, adenosine diphosphate; AMP, adenosine monophosphate; Q, quinone; QH2, ubiquinone; CysN, sulfate adenylyltransferase subunit 1; CysD, sulfate adenylyltransferase subunit 2; CysC, adenylyl-sulfate kinase; CysH, phosphoadenosine phosphosulfate reductase; Sir, sulfite reductase; CysK, cysteine synthase; TST, thiosulfate sulfurtransferase; DoxA, thiosulfate dehydrogenase (quinone) small subunit; DoxD, thiosulfate dehydrogenase (quinone) large subunit.
Paper: Deep-sea in situ and laboratory multi-omics provide insights into the sulfur assimilation of a deep-sea Chloroflexota bacterium. Rikuan Zheng, et al. mBio. 2024 Apr;15(4):e00004-24. PMC11005417, F5
Pathway figure: Deep-sea in situ and laboratory multi-omics provide insights into the sulfur assimilation of a deep-sea Chloroflexota bacterium
